carbamoyl-phosphate synthase (ammonia)
EC 6.3.4.16
Class: Ligases > Forming carbon-nitrogen bonds > Other carbon-nitrogen ligases
Systematic name: hydrogencarbonate:ammonia ligase (ADP-forming, carbamate-phosphorylating)
Also called: carbon-dioxide---ammonia ligase; carbamoylphosphate synthase; carbamylphosphate synthetase; carbamoylphosphate synthase (ammonia); carbamoylphosphate synthetase; carbamylphosphate synthetase I; CPSI (gene name); carbon-dioxide:ammonia ligase (ADP-forming, carbamate-phosphorylating)

[Reaction]
2 ATP + NH3 + hydrogencarbonate = 2 ADP + phosphate + carbamoyl phosphate (overall reaction)
(1a) ATP + hydrogencarbonate = ADP + carboxyphosphate
(1b) NH3 + carboxyphosphate = carbamate + phosphate
(1c) ATP + carbamate = ADP + carbamoyl phosphate

[Reactions in KEGG]
2 ATP + Ammonia + CO2 + H2O <=> 2 ADP + Orthophosphate + Carbamoyl phosphate (R00149)

[Substrates]
ATP; NH3; hydrogencarbonate; carboxyphosphate; carbamate

[Products]
ADP; phosphate; carbamoyl phosphate; carboxyphosphate; carbamate

[Pathways]
Arginine biosynthesis (map00220)
Alanine, aspartate and glutamate metabolism (map00250)
Nitrogen metabolism (map00910)
Metabolic pathways (map01100)
Microbial metabolism in diverse environments (map01120)

[Comment]
The enzyme catalyses the first committed step in the urea cycle. The reaction proceeds via three separate chemical reactions: phosphorylation of hydrogencarbonate to carboxyphosphate; a nucleophilic attack of ammonia on carboxyphosphate yielding carbamate; and the phosphorylation of carbamate forming carbamoyl phosphate. Two moles of ATP are utilized for the synthesis of one molecule of carbamyl phosphate, making the reaction essentially irreversible. The enzyme requires the allosteric activator N-acetyl-L-glutamate. cf. EC 6.3.5.5, carbamoyl-phosphate synthase (glutamine-hydrolysing).

[Orthologs]
carbamoyl-phosphate synthase (ammonia) (CPS1, K01948): human CPS1

[History]
EC 6.3.4.16 created 1965 as EC 2.7.2.5, transferred 1978 to EC 6.3.4.16

[References]
FAHIEN LA and COHEN PP. A KINETIC STUDY OF CARBAMYL PHOSPHATE SYNTHETASE. J Biol Chem 239:1925-34 (1964) PMID:14213379
JONES ME and SPECTOR L. The pathway of carbonate in the biosynthesis of carbamyl phosphate. J Biol Chem 235:2897-901 (1960) PMID:13790558
METZENBERG RL et al. Purification of carbamyl phosphate synthetase from frog liver. J Biol Chem 233:102-5 (1958) PMID:13563449
Marshall M et al. Physical and Kinetic Properties of Carbamyl Phosphate Synthetase from Frog Liver. J Biol Chem 236:2229-37 (1961) PMID:26151989
Pierson DL and Brien JM. Human carbamylphosphate synthetase I. Stabilization, purification, and partial characterization of the enzyme from human liver. J Biol Chem 255:7891-5 (1980) PMID:6249820
Pekkala S et al. Structural insight on the control of urea synthesis: identification of the binding site for N-acetyl-L-glutamate, the essential allosteric activator of mitochondrial carbamoyl phosphate synthetase. Biochem J 424:211-20 (2009) PMID:19754428
